Pathway: gluconeogenesis
Organism: Brucella suis biovar 1 (strain 1330)

Class: Carbohydrate biosynthesis

Member: Fructose-1,6-bisphosphatase class 1, gene fbp (BRA0872), UniProt Q8FVG9, EC 3.1.3.11
  beta-D-fructose 1,6-bisphosphate + H2O = beta-D-fructose 6-phosphate + phosphate [RHEA:11064]
  Cofactors: Mg(2+)
  Location: Cytoplasm
  Evidence for the pathway: by sequence model
Member: Phosphoenolpyruvate carboxykinase (ATP), gene pckA (BR2089), UniProt Q8FY05, EC 4.1.1.49
  oxaloacetate + ATP = phosphoenolpyruvate + ADP + CO2 [RHEA:18617]
  Cofactors: Mn(2+)
  Location: Cytoplasm
  Evidence for the pathway: by sequence model
Member: Glucose-6-phosphate isomerase, gene pgi (BR0285), UniProt Q8G2N3, EC 5.3.1.9
  alpha-D-glucose 6-phosphate = beta-D-fructose 6-phosphate [RHEA:11816]
  Location: Cytoplasm
  Function: Catalyzes the reversible isomerization of glucose-6-phosphate to fructose-6-phosphate.
  Evidence for the pathway: by sequence model
Member: Triosephosphate isomerase, gene tpiA (BR1138), UniProt Q8G0F7, EC 5.3.1.1
  D-glyceraldehyde 3-phosphate = dihydroxyacetone phosphate [RHEA:18585]
  Location: Cytoplasm
  Function: Involved in the gluconeogenesis. Catalyzes stereospecifically the conversion of dihydroxyacetone phosphate (DHAP) to D-glyceraldehyde-3-phosphate (G3P).
  Evidence for the pathway: by sequence model
